Reactions of EC class 5.3.99 outside named pathways (BKMS-react)

1. styrene oxide = phenylacetaldehyde
   enzyme: styrene-oxide isomerase (EC 5.3.99.7)
   note: natural substrates
   ids: KEGG R02615; MetaCyc STYRENE-OXIDE-ISOMERASE-RXN; BRENDA BR48373
2. (E)-alk-1-en-1-SO-peroxol = (Z)-alkanethial oxide
   enzyme: lachrymatory-factor synthase (EC 5.3.99.12)
   note: natural substrates, generic
   ids: MetaCyc RXN-22459; BRENDA BR53382
3. (13E)-(15S)-15-hydroxy-9-oxoprosta-10,13-dienoate = (13E)-(15S)-15-hydroxy-9-oxoprosta-11,13-dienoate
   enzyme: prostaglandin-E synthase (EC 5.3.99.3)
   note: natural substrates
   ids: KEGG R04565; MetaCyc PROSTAGLANDIN-A1-DELTA-ISOMERASE-RXN; BRENDA BR7
4. cumene hydroperoxide + 2 GSH = cumene hydroxide + GSSG + H2O
   enzyme: Prostaglandin-D synthase (EC 5.3.99.2); prostaglandin-E synthase (EC 5.3.99.3)
   note: natural substrates
   ids: SABIO-RK 10575; BRENDA BS368753
5. (5Z,13E)-(15S)-9alpha,11alpha-epidioxy-15-hydroxyprosta-5,13-dienoate + 2 GSH = (5Z,13E)-(15S)-9alpha,15-dihydroxy-11-oxoprosta-5,13-dienoate + GSSG + 2 H+
   enzyme: Prostaglandin-D synthase (EC 5.3.99.2)
   note: natural substrates
   ids: BRENDA BS370719
6. (5Z,13E)-(15S)-9alpha,11alpha-epidioxy-15-hydroxyprosta-5,13-dienoate + glutathione = (5Z,13E)-(15S)-9alpha,15-dihydroxy-11-oxoprosta-5,13-dienoate + glutathione
   enzyme: Prostaglandin-D synthase (EC 5.3.99.2)
   note: natural substrates
   ids: BRENDA BS368738
7. more = more
   enzyme: prostaglandin-E synthase (EC 5.3.99.3)
   note: natural substrates, generic
   ids: BRENDA BS1440
8. prostaglandin H2 = thromboxane B2 + 12(S)-hydroxy-5,8,10-heptadecatrienoic acid
   enzyme: thromboxane-A synthase (EC 5.3.99.5)
   note: natural substrates
   ids: BRENDA BS407309
9. (E)-but-1-en-1-SO-peroxol = (Z)-butanethial S-oxide
   enzyme: lachrymatory-factor synthase (EC 5.3.99.12)
   note: natural substrates
   ids: BRENDA BS460049
10. (E)-1-propenylsulfenic acid = (Z)-propanethial S-oxide
   enzyme: lachrymatory-factor synthase (EC 5.3.99.12)
   note: natural substrates
   ids: BRENDA BS460048
11. (E)-prop-1-en-1-SO-peroxol = (Z)-propanethial S-oxide
   enzyme: lachrymatory-factor synthase (EC 5.3.99.12)
   note: natural substrates
   ids: BRENDA BS460052
12. 1-propenesulfenic acid = (Z)-propanethial S-oxide
   enzyme: lachrymatory-factor synthase (EC 5.3.99.12)
   note: natural substrates
   ids: BRENDA BS460060
13. 1-propenesulfenic acid = propanethial S-oxide
   enzyme: lachrymatory-factor synthase (EC 5.3.99.12)
   note: natural substrates
   ids: BRENDA BS460061
14. 1-propenylsulfenic acid = propanethial S-oxide
   enzyme: lachrymatory-factor synthase (EC 5.3.99.12)
   note: natural substrates
   ids: BRENDA BS460062
15. (5Z,13E)-(15S)-9alpha,11alpha-epidioxy-15-hydroxyprosta-5,13-dienoate = (5Z,13E)-(15S)-6,9alpha-epoxy-11a,15-dihydroxyprosta-5,13-dienoate
   enzyme: prostaglandin-I synthase (EC 5.3.99.4)
   note: natural substrates
   ids: BRENDA BS368756
16. phenylmethanesulfenic acid = (Z)-phenylmethanethial S-oxide
   enzyme: lachrymatory-factor synthase (EC 5.3.99.12)
   note: natural substrates
   ids: BRENDA BS460231